# Dkk3
Organism: Mus musculus
Protein name: Dickkopf-related protein 3

Receptors in cell-cell communication lists:
Kremen1 (Kremen protein 1): listed by CellTalkDB, ConnectomeDB2025, LIANA mouse consensus; PMID 20370576
Ckap4 (Cytoskeleton-associated protein 4): listed by ConnectomeDB2025; inferred from the human pair; PMID 39571512
Kremen2 (Kremen protein 2): listed by ConnectomeDB2025; PMID 20370576